The Molecule Against Microbes A (MamA) Family (TC 1.A.70)
=========================================================

Transporter Classification Database family. Class 1: Channels/Pores; subclass 1.A: α-Type Channels.

A novel gene family coding for putative antimicrobial peptides was identified the sea squirt Ciona intestinalis, and one of these genes was molecularly cloned from the Northern European Ciona subspecies (Fedders et al., 2008). In situ hybridization and immunocytochemical analysis revealed that the natural peptide is synthesized and stored in a distinct haemocyte type, the univacuolar non-refractile granulocytes. Expression of the gene is up-regulated in haemocytes after immune challenge. The antimicrobial potency of the defense peptide was dependent on its cationic core region. The peptide was effective against Gram-negative and Gram-positive bacteria as well as the yeast, Candida albicans. The antibacterial activity of the peptide was retained at salt concentrations up to 450 mM NaCl. The peptide kills Gram-negative and Gram-positive bacteria by permeabilizing their cytoplasmic membranes. In the presence of liposomes composed of negatively charged phospholipids, the peptide adopts an alpha-helical structure. The peptide is non-cytolytic for mammalian erythrocytes.